Text mining of the figure suggests these Homo sapiens genes: CREBBP, EIF4E, OPN1LW, PAG1, PCBP4, CREB1, CREB3, CREB5, CREB3L1, CREB3L2, CREB3L3, CREB3L4, CREM, ATF1, ATF2, ATP8A2, WDTC1, PDE4C, PRKAR1A, PRKAR1B, PRKAR2A, PRKAR2B, PRKACA, PRKACB, PRKACG

Caption: Schematic diagram of P. aeruginosa Cup fimbriae-mediated T6SS virulence activation of host PDE4C leading to cell damage. The RetS-GacS/GacA regulatory pathway controls the switch on/off T6SS and T3SS by modulating the levels of small RNAs (RsmZ and RsmY) that sequester the translation repressor RsmA. Subsequently, the effectors of T6SS thereby activating the PDE4C pathway in host cell A549. The PDE4C catalyzes the conversion of the secondary messenger molecule cAMP to AMP, thereby modulating the PKA. This process partially elicits the production of inflammatory cytokines, ROS, and other cellular responses, ultimately culminating in cellular damage. Concurrently, deletion of the retS gene alleviates the repression of hptC-PA0034 operon expression, thereby enhancing the transcription of the cupC operon. The up-regulation of the cupC operon promotes the assembly of Cup fimbriae, which mediate bacterial adhesion to host cells and facilitate the contact-dependent delivery of T6SS effectors. The lines indicate the interactive relationship: Arrow, activation; T bar, repression; Dashed line indicates a predicted regulatory role
Paper: Transcriptomic profiling reveals RetS-mediated regulation of type VI secretion system and host cell responses in Pseudomonas aeruginosa infections. Yinglin Wu, et al. Front Cell Infect Microbiol. 2025;15(NA). PMC12185982, F6
Pathway figure: Cup fimbriae-mediated T6SS virulence activation of host PDE4C leading to cell damage
